SULT1A1, CYP2C19 and disease-free survival in early breast cancer patients receiving tamoxifen
SULT1A1, CYP2C19 and disease-free survival in early breast cancer patients receiving tamoxifen. Ann M Moyer, et al. Pharmacogenomics. ;12(11):1535-1543. PMC3235041, F1

The relative contribution of each pathway to the overall oxidation of tamoxifen is shown by the thickness of the arrow.

Possible Homo sapiens genes, matched automatically to the figure's text: CYP3A4, CYP2B6, CYP2C9, CYP2D6, CYP2C19, CYP1A2, SULT1A1
